Pathway figure: Proposed pathway for MePro biosynthesis to be incorporated into the ADEP peptide backbone
Paper: The ADEP Biosynthetic Gene Cluster in Streptomyces hawaiiensis NRRL 15010 Reveals an Accessory clpP Gene as a Novel Antibiotic Resistance Factor. Dhana Thomy, et al. Appl Environ Microbiol. 2019 Oct 15;85(20):e01292-19. PMC6805094, F6
